GUF1 (GUF1 GTPase homolog (S. cerevisiae))
Signalling relations curated in SPIKE. Organism: Homo sapiens.

- Upstream: MYC activates (+) GUF1 by transcription regulation. MYC putative target genes [Zeller 2006, PMID 17093053]